# Sennidin B
KEGG compound C22591

## Properties
- Formula: C30H18O10
- Exact mass: 538.0900
- Mol weight: 538.46

## Classification
- Dietary phytochemicals [br08012.html] > Other phytochemicals

## Cross-references
- CAS: 517-44-2
- PubChem: 497619950
